A human gene variant entry

Variations
mutations; OmimVar: 116945

Networks
Double-strand break repair (nt06506)
DNA replication (nt06509)

Diseases
Deafness, autosomal dominant (H00604)

Name of this variant: MCM2 mutation
KEGG variant 4171v1, Homo sapiens
Type: Loss of function
Gene: MCM2  minichromosome maintenance complex component 2

References
Gao J et al. Whole Exome Sequencing Identified MCM2 as a Novel Causative Gene for Autosomal Dominant Nonsyndromic Deafness in a Chinese Family. PLoS One 10:e0133522 (2015) PMID:26196677
